MNXR134521: reaction in the MetaNetX namespace

Reaction: phosphonoformate (MNXM5274) = hydroxymethylphosphonate (MNXM5787)
Not balanced or not checked.
Compounds:
- phosphonoformate (MNXM5274; chebi:91254), CHO5P, charge -2, SMILES [H]OP(=O)([O-])C(=O)[O-]
- hydroxymethylphosphonate (MNXM5787; chebi:71199), CH4O4P, charge -1, SMILES [H]OC([H])([H])P(=O)([O-])O[H]

The same reaction in each source database:
- ModelSEED rxn03521: Hydroxymethylphosphonate = Foscarnet
